Pik3ap1 (MGI:MGI:1933177)
GO-CAM causal activity model. Organism: Mus musculus.

Annotated activities:
- Pik3ap1 has protein binding; input Pik3r1 [physical interaction: PMID 11163197]
Other statements:
- Pik3ap1 (located in cytoplasm) [direct assay: PMID 11163197]
- Pik3ap1 (located in not nucleus) [direct assay: PMID 11163197]
- Pik3ap1 (located in plasma membrane) [direct assay: PMID 11163197]